1-Methyl-3-isobutylxanthine (part 26 of 34)
Homo sapiens, Comparative Toxicogenomics Database, MeSH D015056

- [INS protein co-treated with Dexamethasone co-treated with 1-Methyl-3-isobutylxanthine co-treated with Indomethacin co-treated with bisphenol F] results in increased expression of SPTY2D1 mRNA (PMID 28628672)
- [INS protein co-treated with Dexamethasone co-treated with 1-Methyl-3-isobutylxanthine co-treated with Indomethacin co-treated with bisphenol F] results in increased expression of SRP72 mRNA (PMID 28628672)
- [INS protein co-treated with Dexamethasone co-treated with 1-Methyl-3-isobutylxanthine co-treated with Indomethacin co-treated with bisphenol F] results in increased expression of SRPRA mRNA (PMID 28628672)
- [INS protein co-treated with Dexamethasone co-treated with 1-Methyl-3-isobutylxanthine co-treated with Indomethacin co-treated with bisphenol F] results in increased expression of SRRM3 mRNA (PMID 28628672)
- [INS protein co-treated with Dexamethasone co-treated with 1-Methyl-3-isobutylxanthine co-treated with Indomethacin co-treated with bisphenol F] results in increased expression of SS18L2 mRNA (PMID 28628672)
- [INS protein co-treated with Dexamethasone co-treated with 1-Methyl-3-isobutylxanthine co-treated with Indomethacin co-treated with bisphenol F] results in increased expression of SSB mRNA (PMID 28628672)
- [INS protein co-treated with Dexamethasone co-treated with 1-Methyl-3-isobutylxanthine co-treated with Indomethacin co-treated with bisphenol F] results in increased expression of SSH3 mRNA (PMID 28628672)
- [INS protein co-treated with Dexamethasone co-treated with 1-Methyl-3-isobutylxanthine co-treated with Indomethacin co-treated with bisphenol F] results in increased expression of SSPN mRNA (PMID 28628672)
- [INS protein co-treated with Dexamethasone co-treated with 1-Methyl-3-isobutylxanthine co-treated with Indomethacin co-treated with bisphenol F] results in increased expression of SSU72 mRNA (PMID 28628672)
- [INS protein co-treated with Dexamethasone co-treated with 1-Methyl-3-isobutylxanthine co-treated with Indomethacin co-treated with bisphenol F] results in increased expression of ST6GALNAC6 mRNA (PMID 28628672)
- [INS protein co-treated with Dexamethasone co-treated with 1-Methyl-3-isobutylxanthine co-treated with Indomethacin co-treated with bisphenol F] results in increased expression of STARD7 mRNA (PMID 28628672)
- [INS protein co-treated with Dexamethasone co-treated with 1-Methyl-3-isobutylxanthine co-treated with Indomethacin co-treated with bisphenol F] results in increased expression of STAT3 mRNA (PMID 28628672)
- [INS protein co-treated with Dexamethasone co-treated with 1-Methyl-3-isobutylxanthine co-treated with Indomethacin co-treated with bisphenol F] results in increased expression of STAU1 mRNA (PMID 28628672)
- [INS protein co-treated with Dexamethasone co-treated with 1-Methyl-3-isobutylxanthine co-treated with Indomethacin co-treated with bisphenol F] results in increased expression of STEEP1 mRNA (PMID 28628672)
- [INS protein co-treated with Dexamethasone co-treated with 1-Methyl-3-isobutylxanthine co-treated with Indomethacin co-treated with bisphenol F] results in increased expression of STIM1 mRNA (PMID 28628672)
- [INS protein co-treated with Dexamethasone co-treated with 1-Methyl-3-isobutylxanthine co-treated with Indomethacin co-treated with bisphenol F] results in increased expression of STK17B mRNA (PMID 28628672)
- [INS protein co-treated with Dexamethasone co-treated with 1-Methyl-3-isobutylxanthine co-treated with Indomethacin co-treated with bisphenol F] results in increased expression of STN1 mRNA (PMID 28628672)
- [INS protein co-treated with Dexamethasone co-treated with 1-Methyl-3-isobutylxanthine co-treated with Indomethacin co-treated with bisphenol F] results in increased expression of STOML1 mRNA (PMID 28628672)
- [INS protein co-treated with Dexamethasone co-treated with 1-Methyl-3-isobutylxanthine co-treated with Indomethacin co-treated with bisphenol F] results in increased expression of STT3A mRNA (PMID 28628672)
- [INS protein co-treated with Dexamethasone co-treated with 1-Methyl-3-isobutylxanthine co-treated with Indomethacin co-treated with bisphenol F] results in increased expression of STYX mRNA (PMID 28628672)
- [INS protein co-treated with Dexamethasone co-treated with 1-Methyl-3-isobutylxanthine co-treated with Indomethacin co-treated with bisphenol F] results in increased expression of SULF2 mRNA (PMID 28628672)
- [INS protein co-treated with Dexamethasone co-treated with 1-Methyl-3-isobutylxanthine co-treated with Indomethacin co-treated with bisphenol F] results in increased expression of SUMF1 mRNA (PMID 28628672)
- [INS protein co-treated with Dexamethasone co-treated with 1-Methyl-3-isobutylxanthine co-treated with Indomethacin co-treated with bisphenol F] results in increased expression of SUMO2 mRNA (PMID 28628672)
- [INS protein co-treated with Dexamethasone co-treated with 1-Methyl-3-isobutylxanthine co-treated with Indomethacin co-treated with bisphenol F] results in increased expression of SURF4 mRNA (PMID 28628672)
- [INS protein co-treated with Dexamethasone co-treated with 1-Methyl-3-isobutylxanthine co-treated with Indomethacin co-treated with bisphenol F] results in increased expression of SUZ12 mRNA (PMID 28628672)
- [INS protein co-treated with Dexamethasone co-treated with 1-Methyl-3-isobutylxanthine co-treated with Indomethacin co-treated with bisphenol F] results in increased expression of SVBP mRNA (PMID 28628672)
- [INS protein co-treated with Dexamethasone co-treated with 1-Methyl-3-isobutylxanthine co-treated with Indomethacin co-treated with bisphenol F] results in increased expression of SYCP1 mRNA (PMID 28628672)
- [INS protein co-treated with Dexamethasone co-treated with 1-Methyl-3-isobutylxanthine co-treated with Indomethacin co-treated with bisphenol F] results in increased expression of SZRD1 mRNA (PMID 28628672)
- [INS protein co-treated with Dexamethasone co-treated with 1-Methyl-3-isobutylxanthine co-treated with Indomethacin co-treated with bisphenol F] results in increased expression of TACO1 mRNA (PMID 28628672)
- [INS protein co-treated with Dexamethasone co-treated with 1-Methyl-3-isobutylxanthine co-treated with Indomethacin co-treated with bisphenol F] results in increased expression of TAF12 mRNA (PMID 28628672)
- [INS protein co-treated with Dexamethasone co-treated with 1-Methyl-3-isobutylxanthine co-treated with Indomethacin co-treated with bisphenol F] results in increased expression of TAF13 mRNA (PMID 28628672)
- [INS protein co-treated with Dexamethasone co-treated with 1-Methyl-3-isobutylxanthine co-treated with Indomethacin co-treated with bisphenol F] results in increased expression of TAFA2 mRNA (PMID 28628672)
- [INS protein co-treated with Dexamethasone co-treated with 1-Methyl-3-isobutylxanthine co-treated with Indomethacin co-treated with bisphenol F] results in increased expression of TAOK2 mRNA (PMID 28628672)
- [INS protein co-treated with Dexamethasone co-treated with 1-Methyl-3-isobutylxanthine co-treated with Indomethacin co-treated with bisphenol F] results in increased expression of TATDN2 mRNA (PMID 28628672)
- [INS protein co-treated with Dexamethasone co-treated with 1-Methyl-3-isobutylxanthine co-treated with Indomethacin co-treated with bisphenol F] results in increased expression of TBC1D13 mRNA (PMID 28628672)
- [INS protein co-treated with Dexamethasone co-treated with 1-Methyl-3-isobutylxanthine co-treated with Indomethacin co-treated with bisphenol F] results in increased expression of TBC1D17 mRNA (PMID 28628672)
- [INS protein co-treated with Dexamethasone co-treated with 1-Methyl-3-isobutylxanthine co-treated with Indomethacin co-treated with bisphenol F] results in increased expression of TBC1D22B mRNA (PMID 28628672)
- [INS protein co-treated with Dexamethasone co-treated with 1-Methyl-3-isobutylxanthine co-treated with Indomethacin co-treated with bisphenol F] results in increased expression of TBC1D9 mRNA (PMID 28628672)
- [INS protein co-treated with Dexamethasone co-treated with 1-Methyl-3-isobutylxanthine co-treated with Indomethacin co-treated with bisphenol F] results in increased expression of TBCEL mRNA (PMID 28628672)
- [INS protein co-treated with Dexamethasone co-treated with 1-Methyl-3-isobutylxanthine co-treated with Indomethacin co-treated with bisphenol F] results in increased expression of TBX19 mRNA (PMID 28628672)
- [INS protein co-treated with Dexamethasone co-treated with 1-Methyl-3-isobutylxanthine co-treated with Indomethacin co-treated with bisphenol F] results in increased expression of TCEAL8 mRNA (PMID 28628672)
- [INS protein co-treated with Dexamethasone co-treated with 1-Methyl-3-isobutylxanthine co-treated with Indomethacin co-treated with bisphenol F] results in increased expression of TCP11L2 mRNA (PMID 28628672)
- [INS protein co-treated with Dexamethasone co-treated with 1-Methyl-3-isobutylxanthine co-treated with Indomethacin co-treated with bisphenol F] results in increased expression of TERF1 mRNA (PMID 28628672)
- [INS protein co-treated with Dexamethasone co-treated with 1-Methyl-3-isobutylxanthine co-treated with Indomethacin co-treated with bisphenol F] results in increased expression of TFE3 mRNA (PMID 28628672)
- [INS protein co-treated with Dexamethasone co-treated with 1-Methyl-3-isobutylxanthine co-treated with Indomethacin co-treated with bisphenol F] results in increased expression of TGFB3 mRNA (PMID 28628672)
- [INS protein co-treated with Dexamethasone co-treated with 1-Methyl-3-isobutylxanthine co-treated with Indomethacin co-treated with bisphenol F] results in increased expression of THAP1 mRNA (PMID 28628672)
- [INS protein co-treated with Dexamethasone co-treated with 1-Methyl-3-isobutylxanthine co-treated with Indomethacin co-treated with bisphenol F] results in increased expression of THAP7-AS1 mRNA (PMID 28628672)
- [INS protein co-treated with Dexamethasone co-treated with 1-Methyl-3-isobutylxanthine co-treated with Indomethacin co-treated with bisphenol F] results in increased expression of THOC2 mRNA (PMID 28628672)
- [INS protein co-treated with Dexamethasone co-treated with 1-Methyl-3-isobutylxanthine co-treated with Indomethacin co-treated with bisphenol F] results in increased expression of THRA mRNA (PMID 28628672)
- [INS protein co-treated with Dexamethasone co-treated with 1-Methyl-3-isobutylxanthine co-treated with Indomethacin co-treated with bisphenol F] results in increased expression of TICAM2 mRNA (PMID 28628672)
- [INS protein co-treated with Dexamethasone co-treated with 1-Methyl-3-isobutylxanthine co-treated with Indomethacin co-treated with bisphenol F] results in increased expression of TIGD6 mRNA (PMID 28628672)
- [INS protein co-treated with Dexamethasone co-treated with 1-Methyl-3-isobutylxanthine co-treated with Indomethacin co-treated with bisphenol F] results in increased expression of TIMM22 mRNA (PMID 28628672)
- [INS protein co-treated with Dexamethasone co-treated with 1-Methyl-3-isobutylxanthine co-treated with Indomethacin co-treated with bisphenol F] results in increased expression of TIMM9 mRNA (PMID 28628672)
- [INS protein co-treated with Dexamethasone co-treated with 1-Methyl-3-isobutylxanthine co-treated with Indomethacin co-treated with bisphenol F] results in increased expression of TLE1 mRNA (PMID 28628672)
- [INS protein co-treated with Dexamethasone co-treated with 1-Methyl-3-isobutylxanthine co-treated with Indomethacin co-treated with bisphenol F] results in increased expression of TLNRD1 mRNA (PMID 28628672)
- [INS protein co-treated with Dexamethasone co-treated with 1-Methyl-3-isobutylxanthine co-treated with Indomethacin co-treated with bisphenol F] results in increased expression of TLR3 mRNA (PMID 28628672)
- [INS protein co-treated with Dexamethasone co-treated with 1-Methyl-3-isobutylxanthine co-treated with Indomethacin co-treated with bisphenol F] results in increased expression of TLR4 mRNA (PMID 28628672)
- [INS protein co-treated with Dexamethasone co-treated with 1-Methyl-3-isobutylxanthine co-treated with Indomethacin co-treated with bisphenol F] results in increased expression of TM9SF3 mRNA (PMID 28628672)
- [INS protein co-treated with Dexamethasone co-treated with 1-Methyl-3-isobutylxanthine co-treated with Indomethacin co-treated with bisphenol F] results in increased expression of TM9SF4 mRNA (PMID 28628672)
- [INS protein co-treated with Dexamethasone co-treated with 1-Methyl-3-isobutylxanthine co-treated with Indomethacin co-treated with bisphenol F] results in increased expression of TMED10 mRNA (PMID 28628672)
- [INS protein co-treated with Dexamethasone co-treated with 1-Methyl-3-isobutylxanthine co-treated with Indomethacin co-treated with bisphenol F] results in increased expression of TMEM106C mRNA (PMID 28628672)
- [INS protein co-treated with Dexamethasone co-treated with 1-Methyl-3-isobutylxanthine co-treated with Indomethacin co-treated with bisphenol F] results in increased expression of TMEM109 mRNA (PMID 28628672)
- [INS protein co-treated with Dexamethasone co-treated with 1-Methyl-3-isobutylxanthine co-treated with Indomethacin co-treated with bisphenol F] results in increased expression of TMEM115 mRNA (PMID 28628672)
- [INS protein co-treated with Dexamethasone co-treated with 1-Methyl-3-isobutylxanthine co-treated with Indomethacin co-treated with bisphenol F] results in increased expression of TMEM170A mRNA (PMID 28628672)
- [INS protein co-treated with Dexamethasone co-treated with 1-Methyl-3-isobutylxanthine co-treated with Indomethacin co-treated with bisphenol F] results in increased expression of TMEM179B mRNA (PMID 28628672)
- [INS protein co-treated with Dexamethasone co-treated with 1-Methyl-3-isobutylxanthine co-treated with Indomethacin co-treated with bisphenol F] results in increased expression of TMEM185A mRNA (PMID 28628672)
- [INS protein co-treated with Dexamethasone co-treated with 1-Methyl-3-isobutylxanthine co-treated with Indomethacin co-treated with bisphenol F] results in increased expression of TMEM200C mRNA (PMID 28628672)
- [INS protein co-treated with Dexamethasone co-treated with 1-Methyl-3-isobutylxanthine co-treated with Indomethacin co-treated with bisphenol F] results in increased expression of TMEM208 mRNA (PMID 28628672)
- [INS protein co-treated with Dexamethasone co-treated with 1-Methyl-3-isobutylxanthine co-treated with Indomethacin co-treated with bisphenol F] results in increased expression of TMEM258 mRNA (PMID 28628672)
- [INS protein co-treated with Dexamethasone co-treated with 1-Methyl-3-isobutylxanthine co-treated with Indomethacin co-treated with bisphenol F] results in increased expression of TMEM30B mRNA (PMID 28628672)
- [INS protein co-treated with Dexamethasone co-treated with 1-Methyl-3-isobutylxanthine co-treated with Indomethacin co-treated with bisphenol F] results in increased expression of TMEM50B mRNA (PMID 28628672)
- [INS protein co-treated with Dexamethasone co-treated with 1-Methyl-3-isobutylxanthine co-treated with Indomethacin co-treated with bisphenol F] results in increased expression of TMEM59 mRNA (PMID 28628672)
- [INS protein co-treated with Dexamethasone co-treated with 1-Methyl-3-isobutylxanthine co-treated with Indomethacin co-treated with bisphenol F] results in increased expression of TMTC3 mRNA (PMID 28628672)
- [INS protein co-treated with Dexamethasone co-treated with 1-Methyl-3-isobutylxanthine co-treated with Indomethacin co-treated with bisphenol F] results in increased expression of TNFAIP8 mRNA (PMID 28628672)
- [INS protein co-treated with Dexamethasone co-treated with 1-Methyl-3-isobutylxanthine co-treated with Indomethacin co-treated with bisphenol F] results in increased expression of TNFRSF11B mRNA (PMID 28628672)
- [INS protein co-treated with Dexamethasone co-treated with 1-Methyl-3-isobutylxanthine co-treated with Indomethacin co-treated with bisphenol F] results in increased expression of TNFRSF1A mRNA (PMID 28628672)
- [INS protein co-treated with Dexamethasone co-treated with 1-Methyl-3-isobutylxanthine co-treated with Indomethacin co-treated with bisphenol F] results in increased expression of TNFSF12 mRNA (PMID 28628672)
- [INS protein co-treated with Dexamethasone co-treated with 1-Methyl-3-isobutylxanthine co-treated with Indomethacin co-treated with bisphenol F] results in increased expression of TOB2 mRNA (PMID 28628672)
- [INS protein co-treated with Dexamethasone co-treated with 1-Methyl-3-isobutylxanthine co-treated with Indomethacin co-treated with bisphenol F] results in increased expression of TOP1MT mRNA (PMID 28628672)
- [INS protein co-treated with Dexamethasone co-treated with 1-Methyl-3-isobutylxanthine co-treated with Indomethacin co-treated with bisphenol F] results in increased expression of TPP1 mRNA (PMID 28628672)
- [INS protein co-treated with Dexamethasone co-treated with 1-Methyl-3-isobutylxanthine co-treated with Indomethacin co-treated with bisphenol F] results in increased expression of TPST1 mRNA (PMID 28628672)
- [INS protein co-treated with Dexamethasone co-treated with 1-Methyl-3-isobutylxanthine co-treated with Indomethacin co-treated with bisphenol F] results in increased expression of TRAPPC1 mRNA (PMID 28628672)
- [INS protein co-treated with Dexamethasone co-treated with 1-Methyl-3-isobutylxanthine co-treated with Indomethacin co-treated with bisphenol F] results in increased expression of TRAPPC2 mRNA (PMID 28628672)
- [INS protein co-treated with Dexamethasone co-treated with 1-Methyl-3-isobutylxanthine co-treated with Indomethacin co-treated with bisphenol F] results in increased expression of TRIM13 mRNA (PMID 28628672)
- [INS protein co-treated with Dexamethasone co-treated with 1-Methyl-3-isobutylxanthine co-treated with Indomethacin co-treated with bisphenol F] results in increased expression of TRIM24 mRNA (PMID 28628672)
- [INS protein co-treated with Dexamethasone co-treated with 1-Methyl-3-isobutylxanthine co-treated with Indomethacin co-treated with bisphenol F] results in increased expression of TRIM26 mRNA (PMID 28628672)
- [INS protein co-treated with Dexamethasone co-treated with 1-Methyl-3-isobutylxanthine co-treated with Indomethacin co-treated with bisphenol F] results in increased expression of TRIM32 mRNA (PMID 28628672)
- [INS protein co-treated with Dexamethasone co-treated with 1-Methyl-3-isobutylxanthine co-treated with Indomethacin co-treated with bisphenol F] results in increased expression of TRIM6 mRNA (PMID 28628672)
- [INS protein co-treated with Dexamethasone co-treated with 1-Methyl-3-isobutylxanthine co-treated with Indomethacin co-treated with bisphenol F] results in increased expression of TRIM8 mRNA (PMID 28628672)
- [INS protein co-treated with Dexamethasone co-treated with 1-Methyl-3-isobutylxanthine co-treated with Indomethacin co-treated with bisphenol F] results in increased expression of TRIP10 mRNA (PMID 28628672)
- [INS protein co-treated with Dexamethasone co-treated with 1-Methyl-3-isobutylxanthine co-treated with Indomethacin co-treated with bisphenol F] results in increased expression of TRPC1 mRNA (PMID 28628672)
- [INS protein co-treated with Dexamethasone co-treated with 1-Methyl-3-isobutylxanthine co-treated with Indomethacin co-treated with bisphenol F] results in increased expression of TSKS mRNA (PMID 28628672)
- [INS protein co-treated with Dexamethasone co-treated with 1-Methyl-3-isobutylxanthine co-treated with Indomethacin co-treated with bisphenol F] results in increased expression of TSNAX mRNA (PMID 28628672)
- [INS protein co-treated with Dexamethasone co-treated with 1-Methyl-3-isobutylxanthine co-treated with Indomethacin co-treated with bisphenol F] results in increased expression of TSPYL1 mRNA (PMID 28628672)
- [INS protein co-treated with Dexamethasone co-treated with 1-Methyl-3-isobutylxanthine co-treated with Indomethacin co-treated with bisphenol F] results in increased expression of TSPYL2 mRNA (PMID 28628672)
- [INS protein co-treated with Dexamethasone co-treated with 1-Methyl-3-isobutylxanthine co-treated with Indomethacin co-treated with bisphenol F] results in increased expression of TUSC1 mRNA (PMID 28628672)
- [INS protein co-treated with Dexamethasone co-treated with 1-Methyl-3-isobutylxanthine co-treated with Indomethacin co-treated with bisphenol F] results in increased expression of TUSC2 mRNA (PMID 28628672)
- [INS protein co-treated with Dexamethasone co-treated with 1-Methyl-3-isobutylxanthine co-treated with Indomethacin co-treated with bisphenol F] results in increased expression of TWIST2 mRNA (PMID 28628672)
- [INS protein co-treated with Dexamethasone co-treated with 1-Methyl-3-isobutylxanthine co-treated with Indomethacin co-treated with bisphenol F] results in increased expression of TXLNG mRNA (PMID 28628672)
- [INS protein co-treated with Dexamethasone co-treated with 1-Methyl-3-isobutylxanthine co-treated with Indomethacin co-treated with bisphenol F] results in increased expression of UBAP1 mRNA (PMID 28628672)
- [INS protein co-treated with Dexamethasone co-treated with 1-Methyl-3-isobutylxanthine co-treated with Indomethacin co-treated with bisphenol F] results in increased expression of UBAP2L mRNA (PMID 28628672)
- [INS protein co-treated with Dexamethasone co-treated with 1-Methyl-3-isobutylxanthine co-treated with Indomethacin co-treated with bisphenol F] results in increased expression of UBE2DNL mRNA (PMID 28628672)
- [INS protein co-treated with Dexamethasone co-treated with 1-Methyl-3-isobutylxanthine co-treated with Indomethacin co-treated with bisphenol F] results in increased expression of UBE2H mRNA (PMID 28628672)
- [INS protein co-treated with Dexamethasone co-treated with 1-Methyl-3-isobutylxanthine co-treated with Indomethacin co-treated with bisphenol F] results in increased expression of UBE2T mRNA (PMID 28628672)
- [INS protein co-treated with Dexamethasone co-treated with 1-Methyl-3-isobutylxanthine co-treated with Indomethacin co-treated with bisphenol F] results in increased expression of UBE3D mRNA (PMID 28628672)
- [INS protein co-treated with Dexamethasone co-treated with 1-Methyl-3-isobutylxanthine co-treated with Indomethacin co-treated with bisphenol F] results in increased expression of UBIAD1 mRNA (PMID 28628672)
- [INS protein co-treated with Dexamethasone co-treated with 1-Methyl-3-isobutylxanthine co-treated with Indomethacin co-treated with bisphenol F] results in increased expression of UBL7 mRNA (PMID 28628672)
- [INS protein co-treated with Dexamethasone co-treated with 1-Methyl-3-isobutylxanthine co-treated with Indomethacin co-treated with bisphenol F] results in increased expression of UNC93B1 mRNA (PMID 28628672)
- [INS protein co-treated with Dexamethasone co-treated with 1-Methyl-3-isobutylxanthine co-treated with Indomethacin co-treated with bisphenol F] results in increased expression of UQCR10 mRNA (PMID 28628672)
- [INS protein co-treated with Dexamethasone co-treated with 1-Methyl-3-isobutylxanthine co-treated with Indomethacin co-treated with bisphenol F] results in increased expression of UQCRQ mRNA (PMID 28628672)
- [INS protein co-treated with Dexamethasone co-treated with 1-Methyl-3-isobutylxanthine co-treated with Indomethacin co-treated with bisphenol F] results in increased expression of USP13 mRNA (PMID 28628672)
- [INS protein co-treated with Dexamethasone co-treated with 1-Methyl-3-isobutylxanthine co-treated with Indomethacin co-treated with bisphenol F] results in increased expression of USP15 mRNA (PMID 28628672)
- [INS protein co-treated with Dexamethasone co-treated with 1-Methyl-3-isobutylxanthine co-treated with Indomethacin co-treated with bisphenol F] results in increased expression of USP30-AS1 mRNA (PMID 28628672)
- [INS protein co-treated with Dexamethasone co-treated with 1-Methyl-3-isobutylxanthine co-treated with Indomethacin co-treated with bisphenol F] results in increased expression of USP33 mRNA (PMID 28628672)
- [INS protein co-treated with Dexamethasone co-treated with 1-Methyl-3-isobutylxanthine co-treated with Indomethacin co-treated with bisphenol F] results in increased expression of UTP15 mRNA (PMID 28628672)
- [INS protein co-treated with Dexamethasone co-treated with 1-Methyl-3-isobutylxanthine co-treated with Indomethacin co-treated with bisphenol F] results in increased expression of VAMP4 mRNA (PMID 28628672)
- [INS protein co-treated with Dexamethasone co-treated with 1-Methyl-3-isobutylxanthine co-treated with Indomethacin co-treated with bisphenol F] results in increased expression of VAPA mRNA (PMID 28628672)
- [INS protein co-treated with Dexamethasone co-treated with 1-Methyl-3-isobutylxanthine co-treated with Indomethacin co-treated with bisphenol F] results in increased expression of VEZF1 mRNA (PMID 28628672)
- [INS protein co-treated with Dexamethasone co-treated with 1-Methyl-3-isobutylxanthine co-treated with Indomethacin co-treated with bisphenol F] results in increased expression of VIPAS39 mRNA (PMID 28628672)
- [INS protein co-treated with Dexamethasone co-treated with 1-Methyl-3-isobutylxanthine co-treated with Indomethacin co-treated with bisphenol F] results in increased expression of VKORC1 mRNA (PMID 28628672)
- [INS protein co-treated with Dexamethasone co-treated with 1-Methyl-3-isobutylxanthine co-treated with Indomethacin co-treated with bisphenol F] results in increased expression of VPS25 mRNA (PMID 28628672)
- [INS protein co-treated with Dexamethasone co-treated with 1-Methyl-3-isobutylxanthine co-treated with Indomethacin co-treated with bisphenol F] results in increased expression of VPS52 mRNA (PMID 28628672)
- [INS protein co-treated with Dexamethasone co-treated with 1-Methyl-3-isobutylxanthine co-treated with Indomethacin co-treated with bisphenol F] results in increased expression of VSIR mRNA (PMID 28628672)
- [INS protein co-treated with Dexamethasone co-treated with 1-Methyl-3-isobutylxanthine co-treated with Indomethacin co-treated with bisphenol F] results in increased expression of VTI1A mRNA (PMID 28628672)
- [INS protein co-treated with Dexamethasone co-treated with 1-Methyl-3-isobutylxanthine co-treated with Indomethacin co-treated with bisphenol F] results in increased expression of VTN mRNA (PMID 28628672)
- [INS protein co-treated with Dexamethasone co-treated with 1-Methyl-3-isobutylxanthine co-treated with Indomethacin co-treated with bisphenol F] results in increased expression of WBP11 mRNA (PMID 28628672)
- [INS protein co-treated with Dexamethasone co-treated with 1-Methyl-3-isobutylxanthine co-treated with Indomethacin co-treated with bisphenol F] results in increased expression of WBP1 mRNA (PMID 28628672)
- [INS protein co-treated with Dexamethasone co-treated with 1-Methyl-3-isobutylxanthine co-treated with Indomethacin co-treated with bisphenol F] results in increased expression of WDR54 mRNA (PMID 28628672)
- [INS protein co-treated with Dexamethasone co-treated with 1-Methyl-3-isobutylxanthine co-treated with Indomethacin co-treated with bisphenol F] results in increased expression of WDR83 mRNA (PMID 28628672)
- [INS protein co-treated with Dexamethasone co-treated with 1-Methyl-3-isobutylxanthine co-treated with Indomethacin co-treated with bisphenol F] results in increased expression of WDR83OS mRNA (PMID 28628672)
- [INS protein co-treated with Dexamethasone co-treated with 1-Methyl-3-isobutylxanthine co-treated with Indomethacin co-treated with bisphenol F] results in increased expression of WIPF1 mRNA (PMID 28628672)
- [INS protein co-treated with Dexamethasone co-treated with 1-Methyl-3-isobutylxanthine co-treated with Indomethacin co-treated with bisphenol F] results in increased expression of WIPF2 mRNA (PMID 28628672)
- [INS protein co-treated with Dexamethasone co-treated with 1-Methyl-3-isobutylxanthine co-treated with Indomethacin co-treated with bisphenol F] results in increased expression of WNT3 mRNA (PMID 28628672)
- [INS protein co-treated with Dexamethasone co-treated with 1-Methyl-3-isobutylxanthine co-treated with Indomethacin co-treated with bisphenol F] results in increased expression of YAP1 mRNA (PMID 28628672)
- [INS protein co-treated with Dexamethasone co-treated with 1-Methyl-3-isobutylxanthine co-treated with Indomethacin co-treated with bisphenol F] results in increased expression of YIPF1 mRNA (PMID 28628672)
- [INS protein co-treated with Dexamethasone co-treated with 1-Methyl-3-isobutylxanthine co-treated with Indomethacin co-treated with bisphenol F] results in increased expression of YIPF3 mRNA (PMID 28628672)
- [INS protein co-treated with Dexamethasone co-treated with 1-Methyl-3-isobutylxanthine co-treated with Indomethacin co-treated with bisphenol F] results in increased expression of YPEL2 mRNA (PMID 28628672)
- [INS protein co-treated with Dexamethasone co-treated with 1-Methyl-3-isobutylxanthine co-treated with Indomethacin co-treated with bisphenol F] results in increased expression of YPEL3 mRNA (PMID 28628672)
- [INS protein co-treated with Dexamethasone co-treated with 1-Methyl-3-isobutylxanthine co-treated with Indomethacin co-treated with bisphenol F] results in increased expression of YPEL5 mRNA (PMID 28628672)
- [INS protein co-treated with Dexamethasone co-treated with 1-Methyl-3-isobutylxanthine co-treated with Indomethacin co-treated with bisphenol F] results in increased expression of YWHAEP1 mRNA (PMID 28628672)
- [INS protein co-treated with Dexamethasone co-treated with 1-Methyl-3-isobutylxanthine co-treated with Indomethacin co-treated with bisphenol F] results in increased expression of YWHAH mRNA (PMID 28628672)
- [INS protein co-treated with Dexamethasone co-treated with 1-Methyl-3-isobutylxanthine co-treated with Indomethacin co-treated with bisphenol F] results in increased expression of ZBTB4 mRNA (PMID 28628672)
- [INS protein co-treated with Dexamethasone co-treated with 1-Methyl-3-isobutylxanthine co-treated with Indomethacin co-treated with bisphenol F] results in increased expression of ZC3H11A mRNA (PMID 28628672)
